MNXR154105: Release of 6-exomethylene-lovastatin-acid form into bile

Reaction: H(+) [side 1] + ADP [side 1] + 6'-exomethylene-lovastatin-acid form [side 2] + phosphate [side 1] = ATP [side 1] + 6'-exomethylene-lovastatin-acid form [side 1] + H2O [side 1]
Mass and charge balanced. Transport between compartments.
Compounds:
- H(+) (MNXM1; mnx:PROTON), H, charge 1, SMILES [H+]
- ADP (MNXM40333; chebi:456216), C10H12N5O10P2, charge -3, SMILES NC1=NC=NC2=C1N=CN2[C@@H]1O[C@H](COP(=O)([O-])OP(=O)([O-])[O-])[C@@H](O)[C@H]1O
- 6'-exomethylene-lovastatin-acid form (MNXM744469; biggM:6melvacid), C24H36O6, charge 0, SMILES C=C1C=C2C=CC(C)C(CCC(O)CC(O)CC(=O)O)C2C(OC(=O)C(C)CC)C1
- phosphate (MNXM9; chebi:43474), HO4P, charge -2, SMILES [H]OP(=O)([O-])[O-]
- ATP (MNXM3; chebi:30616), C10H12N5O13P3, charge -4, SMILES NC1=NC=NC2=C1N=CN2[C@@H]1O[C@H](COP(=O)([O-])OP(=O)([O-])OP(=O)([O-])[O-])[C@@H](O)[C@H]1O
- H2O (WATER; mnx:WATER), H2O, charge 0, SMILES [H]O[H]

The same reaction in each source database:
- BiGG 6MELVACtbc (Release of 6-exomethylene-lovastatin-acid form into bile): ADP C10H12N5O10P2 [cytosol] + H+ [cytosol] + Phosphate [cytosol] + 6'-exomethylene-lovastatin-acid form [extracellular] = ATP C10H12N5O13P3 [cytosol] + H2O H2O [cytosol] + 6'-exomethylene-lovastatin-acid form [cytosol]
- VMH 6MELVACtbc: Water [cytosol] + ATP [cytosol] + 6-exomethylene-lovastatin-acid form [cytosol] => h [cytosol] + ADP [cytosol] + hydrogenphosphate [cytosol] + 6-exomethylene-lovastatin-acid form [extracellular]
